UMP biosynthesis via salvage pathway in Porphyromonas gingivalis (strain ATCC 33277 / DSM 20709 / CIP 103683 / JCM 12257 / NCTC 11834 / 2561)

Class: Pyrimidine metabolism

Sub-pathway: UMP from uracil
Step 1 of 1: Uracil phosphoribosyltransferase, gene upp (PGN_0779), UniProt B2RIV3, EC 2.4.2.9
  UMP + diphosphate = 5-phospho-alpha-D-ribose 1-diphosphate + uracil [RHEA:13017]
  Cofactors: Mg(2+)
  Regulation: Allosterically activated by GTP.
  Function: Catalyzes the conversion of uracil and 5-phospho-alpha-D-ribose 1-diphosphate (PRPP) to UMP and diphosphate.
